Pathway figure: Serum Pharmacology Combined with Network Pharmacology Reveals the Effects and Mechanisms of Ganmai Dazao Decoction in the Treatment of Depression
Paper: Serum Pharmacology
Combined with Network Pharmacology
Reveals the Effects and Mechanisms of Ganmai Dazao Decoction in the
Treatment of Depression. Ben Wei, et al. ACS Omega. 2025 Jun 20;10(25). PMC12223915, F6
Automatic matches of the figure's words to Homo sapiens gene names (unchecked): VIP, NPY, OXT, SHE, RAI1

Caption: CAMP-PKA-CREB-BDNF signaling pathway (the red star indicates the drug–disease intersection target)
